Pathway figure: Research Progress on the Positive and Negative Regulatory Effects of Rhein on the Kidney: A Review of Its Molecular Targets
Paper: Research Progress on the Positive and Negative Regulatory Effects of Rhein on the Kidney: A Review of Its Molecular Targets. Yanna Zhu, et al. Molecules. 2022 Oct;27(19):6572. PMC9573519, F2
Automatic matches of the figure's words to Homo sapiens gene names (unchecked): FADD, FAS, BAX, UCP2

Caption: Signal pathway of nephrotoxic effect of rhein.
